Aldose 1-epimerase (Uncharacterized isomerase YNR071C, YNR071C, UniProt P53757)

Organism: Saccharomyces cerevisiae S288C
EC: 5.-.-.-

Reactions catalysed:
α-D-Glucose <=> β-D-Glucose